diphenadione
Homo sapiens, Comparative Toxicogenomics Database, MeSH C100262

Interactions in context:
- diphenadione inhibits the reaction [pregna-4,17-diene-3,16-dione results in decreased activity of NR1H4 protein] (PMID 25257666)
